Operon: aspS
Organism: Escherichia coli K-12 MG1655
Source: RegulonDB 14.5
Location: 1948750-1950522, reverse strand
Promoter sequences: the transcription start is the capital letter

Genes in order:
1. aspS (b1866): aspartate—tRNA ligase

Transcription units:
- aspS, from promoter aspSp1, start -179 from aspS, sequence ttgttaatttttatgagttcgggcaacacctttatagcaaactggcgtagagtctgatttCaggcccgatataaagtggta; ends at a mapped terminator. Weak evidence.
- aspS, from promoter aspSp2, start -95 from aspS, sequence aggcgttccagcgcgggccaggctcttacggtgcggcagaatttccagtataatagccgcCttttttcattcagttgtgac; ends at a mapped terminator. Weak evidence, PMID 2129559.
